Pathway: LPS lipid A biosynthesis
Organism: Geobacillus kaustophilus (strain HTA426)

Class: Bacterial outer membrane biogenesis

Member: Bifunctional protein GlmU, gene glmU (GK0043), UniProt Q5L3V0, EC 2.7.7.23, 2.3.1.157
  alpha-D-glucosamine 1-phosphate + acetyl-CoA = N-acetyl-alpha-D-glucosamine 1-phosphate + CoA + H(+) [RHEA:13725]
  N-acetyl-alpha-D-glucosamine 1-phosphate + UTP + H(+) = UDP-N-acetyl-alpha-D-glucosamine + diphosphate [RHEA:13509]
  Cofactors: Mg(2+)
  Location: Cytoplasm
  Function: Catalyzes the last two sequential reactions in the de novo biosynthetic pathway for UDP-N-acetylglucosamine (UDP-GlcNAc). The C-terminal domain catalyzes the transfer of acetyl group from acetyl coenzyme A to glucosamine-1-phosphate (GlcN-1-P) to produce N-acetylglucosamine-1-phosphate (GlcNAc-1-P), which is converted into UDP-GlcNAc by the transfer of uridine 5-monophosphate (from uridine 5-triphosphate), a reaction catalyzed by the N-terminal domain.
  Evidence for the pathway: by sequence model
